Pathway figure: Neoplastic transformation of melanocyte
Paper: Molecular background of skin melanoma development and progression: therapeutic implications. Magdalena Olbryt. Postepy Dermatol Alergol. 2019 Apr;36(2):129-138. PMC6627250, Figure 1
Candidate Homo sapiens genes, from OCR of the figure and alias matching: BRAF, PTEN, TERT, NRAS, MME, MITF, FBXW7, STAT3, SPARC, CDKN2A, POLI, NOTO

Caption: Neoplastic transformation of melanocyte. Upon mutation in BRAF or NRAS gene, melanocyte acquires the ability to sustained proliferation. Subsequent mutation in the promotor of TERT enables the cell to avoid senescence while inhibition of RB and p53 pathways suppresses cell cycle control and apoptosis. At this point melanocyte turns into melanoma cell. Further activation of PI3K/AKT pathway and involvement of other tumour-related proteins (e.g. MITF, WNT, STAT3, NOTCH) regulates such processes as invasive growth, induction of angiogenesis and immunosuppression. Finally, all the aforementioned molecular changes lead to development of aggressive, metastatic melanoma cell
